(R)-3-(4-hydroxyphenyl)lactoyl-CoA (cpd34727) in ModelSEED biochemistry

formula C30H40N7O19P3S, charge -4, mass 927.663; SMILES CC(C)(COP(=O)([O-])OP(=O)([O-])OC[C@H]1O[C@@H](n2cnc3c(N)ncnc32)[C@H](O)[C@@H]1OP(=O)([O-])[O-])[C@@H](O)C(=O)NCCC(=O)NCCSC(=O)[C@H](O)Cc1ccc(O)cc1; InChIKey GIITZIBVBMYMGJ-NHZRKUKBSA-J

Synonyms: (2R)-2-hydroxy-3-(4-hydroxyphenyl)propanoyl-CoA

MetaCyc CPD-21498; ChEBI 143007

Formed in:
- 4-Coumaroyl-CoA + (R)-3-(4-Hydroxyphenyl)lactate <=> 4-Coumarate + (R)-3-(4-hydroxyphenyl)lactoyl-CoA (rxn46948)
Consumed in:
- (R)-3-(4-hydroxyphenyl)lactoyl-CoA <=> H2O + 4-Coumaroyl-CoA (rxn44705)